RHEA:40903: 2-hexadecanoyl-sn-glycero-3-phosphocholine + H2O = sn-glycerol 3-phosphocholine + hexadecanoate + H(+)

Participants:
- 2-hexadecanoyl-sn-glycero-3-phosphocholine [2-palmitoyl-sn-glycero-3-phosphocholine]: CHEBI:76078; formula C24H50NO7P, charge 0; SMILES CCCCCCCCCCCCCCCC(=O)O[C@H](CO)COP(=O)([O-])OCC[N+](C)(C)C
- H2O [water]: CHEBI:15377; formula H2O, charge 0; SMILES O
- sn-glycerol 3-phosphocholine [choline alfoscerate]: CHEBI:16870; formula C8H20NO6P, charge 0; SMILES C[N+](C)(C)CCOP(=O)([O-])OC[C@H](O)CO
- hexadecanoate: CHEBI:7896; formula C16H31O2, charge -1; SMILES CCCCCCCCCCCCCCCC(=O)[O-]
- H(+) [hydron]: CHEBI:15378; formula H, charge 1; SMILES [H+]
Reaction SMILES (left to right): CCCCCCCCCCCCCCCC(=O)O[C@H](CO)COP(=O)([O-])OCC[N+](C)(C)C.[H]O[H]>>C[N+](C)(C)CCOP(=O)([O-])OC[C@H](O)CO.CCCCCCCCCCCCCCCC(=O)[O-].[H+]
Status: approved, chemically balanced.
Specific form of: a 2-acyl-sn-glycero-3-phosphocholine + H2O = sn-glycerol 3-phosphocholine + a fatty acid + H(+) (RHEA:44696)

Enzymes curated in Swiss-Prot (3 proteins, 3 organisms):
- Rattus norvegicus (Rat): Aspg, 60 kDa lysophospholipase (O88202; physiological direction left-to-right; experimental; PMID:10320809)
- Homo sapiens (Human): ASPG, 60 kDa lysophospholipase (Q86U10; physiological direction left-to-right; by similarity)
- Mus musculus (Mouse): Aspg, 60 kDa lysophospholipase (A0JNU3; physiological direction left-to-right; by similarity)

Literature: PMID:10320809
